Tryptophan metabolism in Staphylococcus aureus
Subsystem of Staphylococcus aureus N315 (BioModels MODEL2007150001), a genome-scale metabolic model of Staphylococcus aureus. It holds 12 reactions and 13 genes.
The model assigns no subsystems; reactions are grouped by the KEGG pathway of their KEGG reaction, so a group may be only a fragment of its pathway.

- (S)-3-Hydroxybutanoyl-CoA + NAD+ ⇌ Acetoacetyl-CoA + NADH in the cytosol. (S)-3-Hydroxybutanoyl-CoA:NAD+ oxidoreductase (EC 1.1.1.35), encoded by SA0224.
- 2 Acetyl-CoA ⇌ CoA + Acetoacetyl-CoA in the cytosol. Acetyl-CoA:acetyl-CoA C-acetyltransferase (EC 2.3.1.9, 2.3.1.16), encoded by SA0342 or SA0534 or SA0223.
- 5-Hydroxyindoleacetaldehyde + NAD+ + H2O ⇌ 5-Hydroxyindoleacetate + H+ + NADH in the cytosol. 5-Hydroxyindoleacetaldehyde:NAD+ oxidoreductase (EC 1.2.1.3), encoded by SA0162 or SA1736 or SA1924.
- 2-Oxoadipate + CoA + NAD+ ⇌ Glutaryl-CoA + CO2 + NADH + H+ in the cytosol. 2-Oxoadipate:lipoamde 2-oxidoreductase(decarboxylating and (EC 1.2.4.2, 1.8.1.4, 2.3.1.61), encoded by SA1245 or SA0946 or SA1349 or SA1244.
- Glutaryl-CoA + Acceptor ⇌ Crotonoyl-CoA + Reduced acceptor + CO2 in the cytosol. Glutaryl-CoA:(acceptor) 2,3-oxidoreductase (decarboxylating) (EC 1.3.8.6), encoded by SA0225.
- (S)-3-Hydroxybutanoyl-CoA ⇌ Crotonoyl-CoA + H2O in the cytosol. (S)-3-Hydroxybutanoyl-CoA hydro-lyase (EC 4.2.1.17), no gene assigned.
- Indolepyruvate ⇌ Indole-3-acetaldehyde + CO2 in the cytosol. Indol-3-yl-pyruvate carboxy-lyase (EC 4.1.1.43, 4.1.1.74), no gene assigned.
- Indole-3-acetaldehyde + NAD+ + H2O ⇌ Indole-3-acetate + NADH + H+ in the cytosol. Indole-3-acetaldehyde:NAD+ oxidoreductase (EC 1.2.1.3), encoded by SA0162 or SA1736 or SA1924.
- 2 3-Hydroxyanthranilate + 2 Oxygen ⇌ Cinnavalininate + 2 Hydrogen peroxide in the cytosol. Hydorogen-peroxide:hydrogen-peroxide oxidoreductase (EC 1.11.1.6, 1.11.1.21), encoded by SA1170.
- 5-(3'-Carboxy-3'-oxopropenyl)-4,6-dihydroxypicolinate + NADPH ⇌ 5-(3'-Carboxy-3'-oxopropyl)-4,6-dihydroxypicolinate + NADP+ in the cytosol. rxn03361 (EC 1.3.1.-), no gene assigned.
- 2-Oxoadipate + Ammonia + NADP+ ⇌ 2-Aminomuconate + NADPH + H+ + H2O in the cytosol. rxn01422 (EC 1.5.1.-), no gene assigned.
- 2-Oxoadipate + Ammonia + NAD+ ⇌ 2-Aminomuconate + NADH + H+ + H2O in the cytosol. rxn01421 (EC 1.5.1.-), no gene assigned.